MNXR112215: [enzyme]-S-sulfanylcysteine:tRNA-uridine sulfurtransferase (ATP-hydrolysing)

Reaction: tRNA containing 2-thiouridine + diphosphate + AMP + [Enzyme]-cysteine = [Enzyme]-S-sulfanylcysteine + ATP + tRNA uridine
Not balanced or not checked.
Compounds:
- tRNA containing 2-thiouridine (MNXM1104809; chebi:81006), C19H29N2O20P3S*2, charge 0, SMILES [*][C@@H]1O[C@H](COP(=O)(O)O[C@H]2[C@@H](O)[C@H](N3C=CC(=O)NC3=S)O[C@@H]2COP(=O)(O)O[C@H]2[C@@H](O)[C@H]([*])O[C@@H]2COP(=O)(O)O)[C@@H](O)[C@H]1O
- diphosphate (MNXM11; chebi:33019), HO7P2, charge -3, SMILES [H]OP(=O)([O-])OP(=O)([O-])[O-]
- AMP (MNXM728294; chebi:456215), C10H12N5O7P, charge -2, SMILES NC1=NC=NC2=C1N=CN2[C@@H]1O[C@H](COP(=O)([O-])[O-])[C@@H](O)[C@H]1O
- [Enzyme]-cysteine (MNXM96100; keggC:C15811), C4H6N2O2S*2, charge 0, SMILES [*]NC(=O)[C@H](CS)NC([*])=O
- [Enzyme]-S-sulfanylcysteine (MNXM3891; keggC:C15812), C4H6N2O2S2*2, charge 0, SMILES [*]NC(=O)[C@H](CSS)NC([*])=O
- ATP (MNXM3; chebi:30616), C10H12N5O13P3, charge -4, SMILES NC1=NC=NC2=C1N=CN2[C@@H]1O[C@H](COP(=O)([O-])OP(=O)([O-])OP(=O)([O-])[O-])[C@@H](O)[C@H]1O
- tRNA uridine (MNXM96319; keggC:C00868), C19H29N2O21P3*2, charge 0, SMILES [*][C@@H]1O[C@H](COP(=O)(O)O[C@H]2[C@@H](O)[C@H](N3C=CC(=O)NC3=O)O[C@@H]2COP(=O)(O)O[C@H]2[C@@H](O)[C@H]([*])O[C@@H]2COP(=O)(O)O)[C@@H](O)[C@H]1O
EC numbers: 2.8.1.13 (tRNA-uridine 2-sulfurtransferase)

The same reaction in each source database:
- KEGG R08700 ([enzyme]-S-sulfanylcysteine:tRNA-uridine sulfurtransferase (ATP-hydrolysing)): tRNA uridine + [Enzyme]-S-sulfanylcysteine + ATP <=> tRNA containing 2-thiouridine + [Enzyme]-cysteine + AMP + Diphosphate
